Reaction: ATP (MNXM3) + L-methionine (MNXM738804) + L-tyrosine (MNXM76) = ADP (MNXM40333) + Met-Tyr (MNXM732141) + phosphate (MNXM9)
Not balanced or not checked.
Compounds:
- ATP (MNXM3; chebi:30616), C10H12N5O13P3, charge -4, SMILES NC1=NC=NC2=C1N=CN2[C@@H]1O[C@H](COP(=O)([O-])OP(=O)([O-])OP(=O)([O-])[O-])[C@@H](O)[C@H]1O
- L-methionine (MNXM738804; chebi:57844), C5H11NO2S, charge 0, SMILES CSCC[C@H]([NH3+])C(=O)[O-]
- L-tyrosine (MNXM76; chebi:58315), C9H11NO3, charge 0, SMILES [NH3+][C@@H](CC1=CC=C(O)C=C1)C(=O)[O-]
- ADP (MNXM40333; chebi:456216), C10H12N5O10P2, charge -3, SMILES NC1=NC=NC2=C1N=CN2[C@@H]1O[C@H](COP(=O)([O-])OP(=O)([O-])[O-])[C@@H](O)[C@H]1O
- Met-Tyr (MNXM732141; seedM:cpd15617)
- phosphate (MNXM9; chebi:43474), HO4P, charge -2, SMILES [H]OP(=O)([O-])[O-]

The same reaction in each source database:
- ModelSEED: ATP + L-Methionine + L-Tyrosine = ADP + Phosphate + H+ + Met-Tyr

Names: L-amino acid ligase (Met-Tyr); LAAL32

Source identifiers: ModelSEED rxn09922
MetaNetX MNXR145378
